APA1 (SGD:S000000555)
Organism: Saccharomyces cerevisiae S288C
Type: Gene Ontology causal activity model

Annotated activities:
- APA1 has bis(5'-nucleosyl)-tetraphosphatase activity [mutant phenotype: PMID 2174863]
- APA1 acts in nucleoside catabolic process [genetic interaction: PMID 2174863]
- APA1 acts in nucleotide biosynthetic process [direct assay: PMID 2172926]
- APA1 has sulfate adenylyltransferase (ADP) activity [direct assay: PMID 2556364]
Other statements:
- APA1 (located in cytoplasm) [high throughput direct assay: PMID 14562095]
- APA1 (located in nucleus) [high throughput direct assay: PMID 14562095]
- bis(5'-nucleosyl)-tetraphosphatase activity
- sulfate adenylyltransferase (ADP) activity